Pyridoxal 5'-phosphate biosynthesis in Bacillus cereus (strain G9842)

Class: Cofactor biosynthesis

Member: Pyridoxal 5'-phosphate synthase subunit PdxS, gene pdxS (BCG9842_B5304), UniProt B7IS29, EC 4.3.3.6
  aldehydo-D-ribose 5-phosphate + D-glyceraldehyde 3-phosphate + L-glutamine = pyridoxal 5'-phosphate + L-glutamate + phosphate + 3 H2O + H(+) [RHEA:31507]
  Function: Catalyzes the formation of pyridoxal 5'-phosphate from ribose 5-phosphate (RBP), glyceraldehyde 3-phosphate (G3P) and ammonia. The ammonia is provided by the PdxT subunit. Can also use ribulose 5-phosphate and dihydroxyacetone phosphate as substrates, resulting from enzyme-catalyzed isomerization of RBP and G3P, respectively.
  Evidence for the pathway: by sequence model
Member: Pyridoxal 5'-phosphate synthase subunit PdxT, gene pdxT (BCG9842_B5303), UniProt B7IS30, EC 4.3.3.6, 3.5.1.2
  aldehydo-D-ribose 5-phosphate + D-glyceraldehyde 3-phosphate + L-glutamine = pyridoxal 5'-phosphate + L-glutamate + phosphate + 3 H2O + H(+) [RHEA:31507]
  L-glutamine + H2O = L-glutamate + NH4(+) [RHEA:15889]
  Function: Catalyzes the hydrolysis of glutamine to glutamate and ammonia as part of the biosynthesis of pyridoxal 5'-phosphate. The resulting ammonia molecule is channeled to the active site of PdxS.
  Evidence for the pathway: by sequence model
